csra regulon
Bacillus subtilis 168, SubtiWiki

Regulator gene: carbon storage regulator

Repressed targets (1):
- hag (BSU_35360), flagellin protein: translation inhibition
